Lgals3bp (MGI:MGI:99554)
Organism: Mus musculus
Type: Gene Ontology causal activity model

Annotated activities:
- Lgals3bp has protein binding; input Ppic [PMID 8341703]
- Lgals3bp has protein binding; input Il31 [PMID 21182835]
- Lgals3bp has scavenger receptor activity [PMID 8119883]